EC 1.1.3.21, glycerol-3-phosphate oxidase (SABIO-RK enzyme)
Other names: sn-glycerol-3-phosphate:oxygen 2-oxidoreductase; glycerol phosphate oxidase; glycerol-1-phosphate oxidase; glycerol phosphate oxidase; L-alpha-glycerophosphate oxidase; alpha-glycerophosphate oxidase; L-alpha-glycerol-3-phosphate oxidase
Class: Oxidoreductases > Acting on the CH-OH group of donors > With oxygen as acceptor

Reactions measured:
- O2 + sn-Glycerol 3-phosphate <-> Glycerone phosphate + H2O2
- sn-Glycerol 3-phosphate + Enzyme-FAD <-> Glycerone phosphate + Enzyme-FADH2
- O2 + Glyceraldehyde 3-phosphate <-> H2O2 + Hydroxypyruvaldehyde phosphate